Pathway: tRNA modification
Organism: Acinetobacter baylyi (strain ATCC 33305 / BD413 / ADP1)

Class: tRNA modification

Member: tRNA-cytidine(32) 2-sulfurtransferase, gene ttcA (ACIAD2829), UniProt Q6F8Q3, EC 2.8.1.-
  cytidine(32) in tRNA + S-sulfanyl-L-cysteinyl-[cysteine desulfurase] + AH2 + ATP => 2-thiocytidine(32) in tRNA + L-cysteinyl-[cysteine desulfurase] + A + AMP + diphosphate + H(+) [RHEA:57048]
  Cofactors: Mg(2+), [4Fe-4S] cluster
  Location: Cytoplasm
  Function: Catalyzes the ATP-dependent 2-thiolation of cytidine in position 32 of tRNA, to form 2-thiocytidine (s(2)C32). The sulfur atoms are provided by the cysteine/cysteine desulfurase (IscS) system.
  Evidence for the pathway: by sequence model
